Regulon: Zur regulon
Species: Ralstonia eutropha JMP134
Database: RegPrecise 3
Biological process: Zinc homeostasis
Effector: Zinc ion, (Zn2+)
Regulator family: FUR
Regulator locus tag: Reut_A0164
Regulog: Zur - Ralstonia
Regulator type: Transcription factor
Size: 4 genes in 2 operons
Method: comparative genomics reconstruction; positions are relative to the first gene's start codon

Regulated operons:
- yciC-Reut_A0160-omr. Site: CAGTCGCAACTTTGTTGCAATAA at -66 (score 6.3). Genes: yciC (Reut_A0161): Putative zinc chaperone, COG0523 family; Reut_A0160: hypothetical transmembrane protein; omr (Reut_A0159): predicted zinc-related TonB-dependent outer membrane transporter.
- zip. Site: TTGTTGCAACATTGTTGCGTTTG at -3 (score 6.3). Genes: zip (Reut_A0876): Zinc transporter, ZIP family.
